Organism: Rhizobium meliloti (strain 1021) (Ensifer meliloti) (Sinorhizobium meliloti)

Sub-pathway: L-methionine from S-methyl-5-thio-alpha-D-ribose 1-phosphate
Step 1 of 6: Methylthioribose-1-phosphate isomerase, gene mtnA (RB1537), UniProt Q92TI2, EC 5.3.1.23
  5-(methylsulfanyl)-alpha-D-ribose 1-phosphate = 5-(methylsulfanyl)-D-ribulose 1-phosphate [RHEA:19989]
  Evidence for the pathway: by sequence model

Pathway: L-methionine biosynthesis via salvage pathway (amino-acid biosynthesis) in Rhizobium meliloti (strain 1021) (Ensifer meliloti) (Sinorhizobium meliloti).
